OptFlux repository model iAP358: Folate and one carbon pool
Organism: an organism that the file does not name
14 reactions.

- L-glutamine + chorismate -> pyruvate + 4-aminobenzoate + L-glutamate in the cytoplasm. pabA, no gene assigned.
- ATP + dihydropteroate + L-glutamate -> ADP + dihydrofolate + phosphate in the cytoplasm. folC, no gene assigned.
- H(+) + NADPH + folate <-> NADP(+) + dihydrofolate in the cytoplasm. dfrA, no gene assigned.
- H(+) + NADPH + dihydrofolate -> NADP(+) + tetrahydrofolate in the cytoplasm. dfrA, no gene assigned.
- 5,10-methylenetetrahydrofolate + NADP(+) <-> 5,10-methenyltetrahydrofolate + NADPH in the cytoplasm. folD, no gene assigned.
- 5,10-methenyltetrahydrofolate + H2O <-> 10-formyltetrahydrofolate in the cytoplasm. folD, no gene assigned.
- ATP + tetrahydrofolate + formate <-> ADP + 10-formyltetrahydrofolate + phosphate in the cytoplasm. fhs, no gene assigned.
- 4-aminobenzoate + 2-amino-4-hydroxy-6-hydroxymethyl-7,8-dihydropteridine diphosphate -> dihydropteroate + diphosphate in the cytoplasm. folP, no gene assigned.
- 5,10-methylenetetrahydrofolate + FADH(2) -> FAD + 5-methyltetrahydrofolate in the cytoplasm. metF, no gene assigned.
- 2 H2O + GTP -> 2-amino-4-hydroxy-6-(erythro-1,2,3-trihydroxypropyl)dihydropteridine triphosphate + formate in the cytoplasm. folE, no gene assigned.
- 3 H2O + 2-amino-4-hydroxy-6-(erythro-1,2,3-trihydroxypropyl)dihydropteridine triphosphate -> 2-amino-4-hydroxy-6-(erythro-1,2,3-trihydroxypropyl)dihydropteridine + 3 phosphate in the cytoplasm. unk, no gene assigned.
- 2-amino-4-hydroxy-6-(erythro-1,2,3-trihydroxypropyl)dihydropteridine -> glycolaldehyde + 2-amino-4-hydroxy-6-hydroxymethyl-7,8-dihydropteridine in the cytoplasm. folB, no gene assigned.
- ATP + 2-amino-4-hydroxy-6-hydroxymethyl-7,8-dihydropteridine -> AMP + 2-amino-4-hydroxy-6-hydroxymethyl-7,8-dihydropteridine diphosphate in the cytoplasm. folE, no gene assigned.
- L-glutamine + chorismate -> pyruvate + 4-aminobenzoate + L-glutamate in the cytoplasm. pabB, no gene assigned.